MNXR134585: ATP:undecaprenol phosphotransferase

Reaction: Undecaprenol (MNXM1368653) + ATP (MNXM3) = all-trans-undecaprenyl phosphate (MNXM1371451) + ADP (MNXM40333)
Not balanced or not checked.
Compounds:
- Undecaprenol (MNXM1368653; seedM:cpd01352), C56H92, charge 0, SMILES CC/C=C(\C)CC/C=C(\C)CC/C=C(\C)CC/C=C(\C)CC/C=C(\C)CC/C=C(\C)CC/C=C(\C)CC/C=C(\C)CC/C=C(\C)CC/C=C(\C)CCC=C(C)C
- ATP (MNXM3; chebi:30616), C10H12N5O13P3, charge -4, SMILES NC1=NC=NC2=C1N=CN2[C@@H]1O[C@H](COP(=O)([O-])OP(=O)([O-])OP(=O)([O-])[O-])[C@@H](O)[C@H]1O
- all-trans-undecaprenyl phosphate (MNXM1371451; chebi:57654), C55H89O4P, charge -2, SMILES CC(C)=CCC/C(C)=C/CC/C(C)=C/CC/C(C)=C/CC/C(C)=C/CC/C(C)=C/CC/C(C)=C/CC/C(C)=C/CC/C(C)=C/CC/C(C)=C/CC/C(C)=C/COP(=O)([O-])[O-]
- ADP (MNXM40333; chebi:456216), C10H12N5O10P2, charge -3, SMILES NC1=NC=NC2=C1N=CN2[C@@H]1O[C@H](COP(=O)([O-])OP(=O)([O-])[O-])[C@@H](O)[C@H]1O
EC numbers: 2.7.1.66 (undecaprenol kinase)

The same reaction in each source database:
- ModelSEED rxn03900 (ATP:undecaprenol phosphotransferase; C55-isoprenoid alcohol kinase; C55-isoprenoid alcohol phosphokinase; C55-isoprenyl alcohol phosphokinase; R05626; isoprenoid alcohol kinase; isoprenoid alcohol kinase (phosphorylating); isoprenoid alcohol phosphokinase; polyisoprenol kinase; undecaprenol kinase): ATP + Undecaprenol = ADP + H+ + Undecaprenylphosphate
